Methylated-DNA--protein-cysteine methyltransferase (ogt, b1335, UniProt P0AFH0); also called 6-O-methylguanine-DNA methyltransferase, MGMT, O-6-methylguanine-DNA-alkyltransferase

Organism: Escherichia coli K-12 MG1655
EC: 2.1.1.63
General function: Replication, recombination and repair
Specific function: Involved in the cellular defense against the biological effects of O6-methylguanine (O6-MeG) in DNA. Repairs alkylated guanine in DNA by stoichiometrically transferring the alkyl group at the O-6 position to a cysteine residue in the enzyme. This is a suicide reaction:the enzyme is irreversibly inactivated. Can also repair O-4-methylthymine

Reactions
DNA containing 6-O-methylguanine + Protein L-cysteine <=> DNA + Protein S-methyl-L-cysteine

Gene Ontology
Function: catalytic activity; methylated-DNA-[protein]-cysteine S-methyltransferase activity; methyltransferase activity; S-methyltransferase activity; transferase activity; transferase activity, transferring one-carbon groups
Process: cellular macromolecule metabolic process; DNA metabolic process; DNA repair; macromolecule metabolic process; metabolic process

References
PMID 9097039, PMID 9278503, PMID 1520330, PMID 16738553, PMID 2825131